RHEA:39891: devancosaminyl-vancomycin vancosaminetransferase

Enzyme classification: EC 2.4.1.322, devancosaminyl-vancomycin vancosaminetransferase
Equation: dTDP-beta-L-vancosamine + devancoaminyl-vancomycin = vancomycin + dTDP + H(+)
Participants:
- dTDP-beta-L-vancosamine [dTDP-β-L-vancosamine(1−)]: CHEBI:76839; formula C17H28N3O13P2, charge -1; SMILES Cc1cn([C@H]2C[C@H](O)[C@@H](COP(=O)([O-])OP(=O)([O-])O[C@@H]3C[C@](C)([NH3+])[C@H](O)[C@H](C)O3)O2)c(=O)[nH]c1=O
- devancoaminyl-vancomycin [devancoaminyl vancomycin zwitterion]: CHEBI:75953; formula C59H62Cl2N8O22, charge 0; SMILES C[NH2+][C@H](CC(C)C)C(=O)N[C@H]1C(=O)N[C@@H](CC(N)=O)C(=O)N[C@H]2C(=O)N[C@H]3C(=O)N[C@H](C(=O)N[C@H](C(=O)[O-])c4cc(O)cc(O)c4-c4cc3ccc4O)[C@H](O)c3ccc(c(Cl)c3)Oc3cc2cc(c3O[C@@H]2O[C@H](CO)[C@@H](O)[C@H](O)[C@H]2O)Oc2ccc(cc2Cl)[C@H]1O
- vancomycin [vancomycin(1+)]: CHEBI:76842; formula C66H76Cl2N9O24, charge 1; SMILES C[NH2+][C@H](CC(C)C)C(=O)N[C@H]1C(=O)N[C@@H](CC(N)=O)C(=O)N[C@H]2C(=O)N[C@H]3C(=O)N[C@H](C(=O)N[C@H](C(=O)[O-])c4cc(O)cc(O)c4-c4cc3ccc4O)[C@H](O)c3ccc(c(Cl)c3)Oc3cc2cc(c3O[C@@H]2O[C@H](CO)[C@@H](O)[C@H](O)[C@H]2O[C@H]2C[C@](C)([NH3+])[C@H](O)[C@H](C)O2)Oc2ccc(cc2Cl)[C@H]1O
- dTDP [dTDP(3−)]: CHEBI:58369; formula C10H13N2O11P2, charge -3; SMILES Cc1cn([C@H]2C[C@H](O)[C@@H](COP(=O)([O-])OP(=O)([O-])[O-])O2)c(=O)[nH]c1=O
- H(+) [hydron]: CHEBI:15378; formula H, charge 1; SMILES [H+]
Reaction SMILES (left to right): CC1=CN([C@H]2C[C@H](O)[C@@H](COP(=O)([O-])OP(=O)([O-])O[C@@H]3C[C@](C)([NH3+])[C@H](O)[C@H](C)O3)O2)C(=O)NC1=O.C[NH2+][C@H](CC(C)C)C(=O)N[C@H]1C(=O)N[C@@H](CC(N)=O)C(=O)N[C@H]2C(=O)N[C@H]3C(=O)N[C@H](C(=O)N[C@H](C(=O)[O-])C4=CC(O)=CC(O)=C4C4=C(O)C=CC3=C4)[C@H](O)C3=CC(Cl)=C(C=C3)OC3=C\C2=C\C(=C/3O[C@@H]2O[C@H](CO)[C@@H](O)[C@H](O)[C@H]2O)OC2=CC=C(C=C2Cl)[C@H]1O>>C[NH2+][C@H](CC(C)C)C(=O)N[C@H]1C(=O)N[C@@H](CC(N)=O)C(=O)N[C@H]2C(=O)N[C@H]3C(=O)N[C@H](C(=O)N[C@H](C(=O)[O-])C4=CC(O)=CC(O)=C4C4=C(O)C=CC3=C4)[C@H](O)C3=CC(Cl)=C(C=C3)OC3=C\C2=C\C(=C/3O[C@@H]2O[C@H](CO)[C@@H](O)[C@H](O)[C@H]2O[C@H]2C[C@](C)([NH3+])[C@H](O)[C@H](C)O2)OC2=CC=C(C=C2Cl)[C@H]1O.CC1=CN([C@H]2C[C@H](O)[C@@H](COP(=O)([O-])OP(=O)([O-])[O-])O2)C(=O)NC1=O.[H+]
Status: approved, chemically balanced.
Cross-references: MetaCyc RXN-15235; KEGG R10833

Enzymes curated in Swiss-Prot (1 proteins, 1 organisms):
- Amycolatopsis orientalis (Nocardia orientalis): gtfD, Devancosaminyl-vancomycin vancosaminetransferase (Q9AFC7; experimental; PMID:15122882)

Literature: PMID:15122882, PMID:11294642
